A KEGG ortholog group

## Pathways
  Rap1 signaling pathway (map04015)
  PI3K-Akt signaling pathway (map04151)
  Focal adhesion (map04510)
  ECM-receptor interaction (map04512)
  Integrin signaling (map04518)
  Platelet activation (map04611)
  Neutrophil extracellular trap formation (map04613)
  Hematopoietic cell lineage (map04640)
  Regulation of actin cytoskeleton (map04810)
  Cytoskeleton in muscle cells (map04820)
  Human papillomavirus infection (map05165)
  Pathways in cancer (map05200)
  Small cell lung cancer (map05222)
  Hypertrophic cardiomyopathy (map05410)
  Arrhythmogenic right ventricular cardiomyopathy (map05412)
  Dilated cardiomyopathy (map05414)
  Fluid shear stress and atherosclerosis (map05418)

## Diseases
  Glanzmann thrombasthenia (H00226)
  Bleeding disorder platelet-type (H01235)
  Macrothrombocytopenia (H01740)
  Fetomaternal alloimmune thrombocytopenia (H02979)

## Functional classification
  KEGG Orthology (KO) > Brite Hierarchies > Protein families: metabolism > Protein phosphatases and associated proteins
  KEGG Orthology (KO) > Brite Hierarchies > Protein families: signaling and cellular processes > Exosome
  KEGG Orthology (KO) > Brite Hierarchies > Protein families: signaling and cellular processes > Cell adhesion molecules
  KEGG Orthology (KO) > Brite Hierarchies > Protein families: signaling and cellular processes > CD molecules
  Protein phosphatases and associated proteins > Protein serine/threonine phosphatases > Phosphoprotein phosphatases (PPPs) > Protein phosphatase-1 > PP1-interacting proteins (PIPs)
  Exosome > Exosomal proteins > Exosomal proteins of haemopoietic cells  (B-cell, T-cell, DC-cell, reticulocyte, and mast cell)
  Cell adhesion molecules > Integrins > Integrin alpha subunits
  CD molecules > Proteins

This ortholog is integrin alpha 2B.
KEGG ortholog K06476
Symbol: ITGA2B, CD41

## Genes in model organisms
  Homo sapiens (human): ITGA2B
  Mus musculus (house mouse): Itga2b
  Rattus norvegicus (rat): Itga2b
  Danio rerio (zebrafish): itga2b

## References
  Poncz M et al. Structure of the platelet membrane glycoprotein IIb. Homology to the alpha subunits of the vitronectin and fibronectin membrane receptors. J Biol Chem 262:8476-82 (1987) PMID:2439501
  Ye F et al. The mechanism of kindlin-mediated activation of integrin alphaIIbbeta3. Curr Biol 23:2288-95 (2013) doi:10.1016/j.cub.2013.09.050
